Curated chemical-gene interactions, Comparative Toxicogenomics Database (part 16 of 19)
Organism: Rattus norvegicus

- [the compound Chloride results in increased abundance of the compound] which results in increased leukocyte migration involved in inflammatory response, in Lung, Mucous Membrane (PMID 37819390)
- the compound results in increased leukocyte migration involved in inflammatory response, in Kidney (PMID 37224935, 37342552)
- the compound results in increased leukocyte migration involved in inflammatory response, in Oligodendroglia (PMID 34816377)
- the compound results in increased leukocyte migration involved in inflammatory response, in Liver (PMID 33740178, 34711021, 35714484)
- the compound results in increased leukocyte migration involved in inflammatory response, in Seminiferous Tubules (PMID 39536426)
- chrysin inhibits the reaction [the compound results in increased leukocyte migration involved in inflammatory response], in Kidney (PMID 37224935)
- dendropanoxide inhibits the reaction [[the compound Chloride results in increased abundance of the compound] which results in increased leukocyte migration involved in inflammatory response], in Liver (PMID 36718047)
- diallyl disulfide inhibits the reaction [the compound results in increased leukocyte migration involved in inflammatory response], in Seminiferous Tubules (PMID 39536426)
- pinostrobin inhibits the reaction [the compound results in increased leukocyte migration involved in inflammatory response], in Kidney (PMID 37342552)
- Quercetin inhibits the reaction [the compound results in increased leukocyte migration involved in inflammatory response], in Liver (PMID 35714484)
- Silymarin inhibits the reaction [[the compound Chloride results in increased abundance of the compound] which results in increased leukocyte migration involved in inflammatory response], in Liver (PMID 36718047)
- [the compound Chloride results in increased abundance of the compound] which results in decreased Leydig cell proliferation, in Testis, Leydig Cells (PMID 35121256)
- Acetylcysteine inhibits the reaction [the compound results in increased lipid catabolic process], in Liver, Fibroblasts, Cell Line (PMID 23577223)
- brusatol inhibits the reaction [[[the compound Chloride results in increased abundance of the compound] which affects lipid catabolic process] which results in increased abundance of Dizocilpine Maleate], in Serum (PMID 34695510)
- [cadmium acetate results in increased abundance of the compound] which affects lipid catabolic process, in Testis (PMID 33404196)
- [[cadmium acetate results in increased abundance of the compound] which affects lipid catabolic process] which results in increased abundance of Malondialdehyde, in Testis (PMID 33404196)
- [the compound Chloride results in increased abundance of the compound] which affects lipid catabolic process, in Liver (PMID 31639282)
- [the compound Chloride results in increased abundance of the compound] which affects lipid catabolic process, in Kidney (PMID 31639282)
- [the compound Chloride results in increased abundance of the compound] which affects lipid catabolic process, in Hippocampus (PMID 35489423)
- [the compound Chloride results in increased abundance of the compound] which affects lipid catabolic process, in Kidney, Epithelial Cells, Cell Line, Intracellular Space (PMID 34695510)
- [the compound Chloride results in increased abundance of the compound] which affects lipid catabolic process, in Serum (PMID 34695510)
- [the compound Chloride results in increased abundance of the compound] which affects lipid catabolic process, in Cerebral Cortex (PMID 35489423)
- [[the compound Chloride results in increased abundance of the compound] which affects lipid catabolic process] which results in increased abundance of Dizocilpine Maleate, in Serum (PMID 34695510)
- [[the compound Chloride results in increased abundance of the compound] which affects lipid catabolic process] which results in increased abundance of Malondialdehyde, in Liver (PMID 31639282)
- [[the compound Chloride results in increased abundance of the compound] which affects lipid catabolic process] which results in increased abundance of Malondialdehyde, in Kidney (PMID 31639282)
- [[the compound Chloride results in increased abundance of the compound] which affects lipid catabolic process] which results in increased abundance of Malondialdehyde, in Hippocampus (PMID 35489423)
- [[the compound Chloride results in increased abundance of the compound] which affects lipid catabolic process] which results in increased abundance of Malondialdehyde, in Kidney, Epithelial Cells, Cell Line, Intracellular Space (PMID 34695510)
- [[the compound Chloride results in increased abundance of the compound] which affects lipid catabolic process] which results in increased abundance of Malondialdehyde, in Cerebral Cortex (PMID 35489423)
- [the compound Chloride results in increased abundance of the compound] which results in increased lipid catabolic process, in Serum (PMID 31390532)
- [the compound Chloride results in increased abundance of the compound] which results in increased lipid catabolic process, in Kidney (PMID 35384154)
- [[the compound Chloride results in increased abundance of the compound] which results in increased lipid catabolic process] which results in increased abundance of Lipid Peroxides, in Kidney (PMID 35384154)
- [[the compound Chloride results in increased abundance of the compound] which results in increased lipid catabolic process] which results in increased abundance of Malondialdehyde, in Serum (PMID 31390532)
- [[the compound Chloride results in increased abundance of the compound] which results in increased lipid catabolic process] which results in increased abundance of Malondialdehyde, in Kidney (PMID 35384154)
- the compound results in increased lipid catabolic process, in Heart (PMID 22995158, 23543441)
- the compound results in increased lipid catabolic process, in Serum (PMID 22995158)
- the compound results in increased lipid catabolic process, in Liver, Fibroblasts, Cell Line (PMID 23577223)
- Chlorogenic Acid inhibits the reaction [[[the compound Chloride results in increased abundance of the compound] which results in increased lipid catabolic process] which results in increased abundance of Malondialdehyde], in Serum (PMID 31390532)
- Fatty Acids, Omega-3 inhibits the reaction [[[[nickel chloride results in increased abundance of Nickel] co-treated with [the compound Chloride results in increased abundance of the compound]] affects lipid catabolic process] which results in increased abundance of Malondialdehyde], in Liver (PMID 31639282)
- Fatty Acids, Omega-3 inhibits the reaction [[[[nickel chloride results in increased abundance of Nickel] co-treated with [the compound Chloride results in increased abundance of the compound]] affects lipid catabolic process] which results in increased abundance of Malondialdehyde], in Kidney (PMID 31639282)
- galangin inhibits the reaction [[[the compound Chloride results in increased abundance of the compound] which results in increased lipid catabolic process] which results in increased abundance of Lipid Peroxides], in Kidney (PMID 35384154)
- galangin inhibits the reaction [[[the compound Chloride results in increased abundance of the compound] which results in increased lipid catabolic process] which results in increased abundance of Malondialdehyde], in Kidney (PMID 35384154)
- NFE2L2 protein affects the reaction [[[the compound Chloride results in increased abundance of the compound] which affects lipid catabolic process] which results in increased abundance of Malondialdehyde], in Kidney, Epithelial Cells, Cell Line, Intracellular Space (PMID 34695510)
- [[nickel chloride results in increased abundance of Nickel] co-treated with [the compound Chloride results in increased abundance of the compound]] affects lipid catabolic process, in Liver (PMID 31639282)
- [[nickel chloride results in increased abundance of Nickel] co-treated with [the compound Chloride results in increased abundance of the compound]] affects lipid catabolic process, in Kidney (PMID 31639282)
- [[[nickel chloride results in increased abundance of Nickel] co-treated with [the compound Chloride results in increased abundance of the compound]] affects lipid catabolic process] which results in increased abundance of Malondialdehyde, in Liver (PMID 31639282)
- [[[nickel chloride results in increased abundance of Nickel] co-treated with [the compound Chloride results in increased abundance of the compound]] affects lipid catabolic process] which results in increased abundance of Malondialdehyde, in Kidney (PMID 31639282)
- Plant Preparations inhibits the reaction [the compound results in increased lipid catabolic process], in Serum (PMID 22995158)
- puerarin inhibits the reaction [[[cadmium acetate results in increased abundance of the compound] which affects lipid catabolic process] which results in increased abundance of Malondialdehyde], in Testis (PMID 33404196)
- Quercetin inhibits the reaction [the compound results in increased lipid catabolic process], in Heart (PMID 23543441)
- [the compound Chloride results in increased abundance of the compound] which results in decreased lipid droplet formation, in Testis, Leydig Cells (PMID 35121256)
- [the compound Chloride results in increased abundance of the compound] which results in decreased lipid droplet formation, in Leydig Cells, Cell Line, Tumor (PMID 35121256)
- the compound promotes the reaction [Dietary Fats results in increased lipid droplet formation], in Liver (PMID 39142430)
- the compound promotes the reaction [Palmitic Acid results in increased lipid droplet formation], in Liver, Cell Line, Transformed (PMID 39142430)
- the compound results in increased lipid droplet formation, in Hepatocytes (PMID 35714484)
- CORO1A protein affects the reaction [[the compound Chloride results in increased abundance of the compound] which results in decreased lipid droplet formation], in Leydig Cells, Cell Line, Tumor (PMID 35121256)
- FUNDC1 protein inhibits the reaction [the compound promotes the reaction [Palmitic Acid results in increased lipid droplet formation]], in Liver, Cell Line, Transformed (PMID 39142430)
- MitoTEMPO inhibits the reaction [the compound promotes the reaction [Palmitic Acid results in increased lipid droplet formation]], in Liver, Cell Line, Transformed (PMID 39142430)
- the compound affects lipid metabolic process, in Serum (PMID 34237468)
- [the compound affects lipid metabolic process] which results in increased abundance of Cholesterol, in Serum (PMID 34237468)
- [the compound affects lipid metabolic process] which results in increased abundance of Triglycerides, in Serum (PMID 34237468)
- [the compound Chloride results in increased abundance of the compound] which affects lipid metabolic process, in Serum (PMID 38712533)
- [the compound Chloride results in increased abundance of the compound] which affects lipid metabolic process, in Adipose Tissue, White (PMID 38712533)
- [the compound Chloride results in increased abundance of the compound] which affects lipid metabolic process, in Liver (PMID 38712533)
- [[the compound Chloride results in increased abundance of the compound] which affects lipid metabolic process] which results in decreased abundance of Cholesterol, HDL, in Serum (PMID 38712533)
- [[the compound Chloride results in increased abundance of the compound] which affects lipid metabolic process] which results in increased abundance of Cholesterol, in Serum (PMID 38712533)
- [[the compound Chloride results in increased abundance of the compound] which affects lipid metabolic process] which results in increased abundance of Cholesterol, in Adipose Tissue, White (PMID 38712533)
- [[the compound Chloride results in increased abundance of the compound] which affects lipid metabolic process] which results in increased abundance of Cholesterol, in Liver (PMID 38712533)
- [[the compound Chloride results in increased abundance of the compound] which affects lipid metabolic process] which results in increased abundance of Cholesterol, LDL, in Serum (PMID 38712533)
- [[the compound Chloride results in increased abundance of the compound] which affects lipid metabolic process] which results in increased abundance of Cholesterol, VLDL, in Serum (PMID 38712533)
- [[the compound Chloride results in increased abundance of the compound] which affects lipid metabolic process] which results in increased abundance of Triglycerides, in Serum (PMID 38712533)
- the compound promotes the reaction [[Dietary Fats affects lipid metabolic process] which results in increased abundance of Cholesterol], in Serum (PMID 39142430)
- the compound promotes the reaction [[Dietary Fats affects lipid metabolic process] which results in increased abundance of Cholesterol], in Liver (PMID 39142430)
- the compound promotes the reaction [[Dietary Fats affects lipid metabolic process] which results in increased abundance of Cholesterol, LDL], in Serum (PMID 39142430)
- the compound promotes the reaction [[Dietary Fats affects lipid metabolic process] which results in increased abundance of Cholesterol, VLDL], in Serum (PMID 39142430)
- the compound promotes the reaction [[Dietary Fats affects lipid metabolic process] which results in increased abundance of Triglycerides], in Liver (PMID 39142430)
- Gallic Acid inhibits the reaction [[the compound affects lipid metabolic process] which results in increased abundance of Cholesterol], in Serum (PMID 34237468)
- Gallic Acid inhibits the reaction [[the compound affects lipid metabolic process] which results in increased abundance of Triglycerides], in Serum (PMID 34237468)
- Acetylcysteine inhibits the reaction [[the compound results in increased lipid oxidation] which results in increased abundance of Malondialdehyde], in Liver (PMID 34711021)
- agomelatine inhibits the reaction [[[the compound Chloride results in increased abundance of the compound] which affects lipid oxidation] which results in increased abundance of Malondialdehyde], in Heart (PMID 36356678)
- agomelatine inhibits the reaction [[[the compound Chloride results in increased abundance of the compound] which affects lipid oxidation] which results in increased abundance of Malondialdehyde], in Testis (PMID 36356678)
- bergenin inhibits the reaction [[the compound results in increased lipid oxidation] which results in increased abundance of Malondialdehyde], in Kidney (PMID 37949422)
- brusatol inhibits the reaction [zingerone inhibits the reaction [[the compound Chloride results in increased abundance of the compound] which results in increased lipid oxidation]], in Brain, Hippocampus (PMID 38595292)
- the compound affects lipid oxidation, in Kidney (PMID 37342552)
- [the compound affects lipid oxidation] which results in increased abundance of Malondialdehyde, in Kidney (PMID 37342552)
- [the compound Chloride results in increased abundance of the compound] which affects lipid oxidation, in Heart (PMID 36356678)
- [the compound Chloride results in increased abundance of the compound] which affects lipid oxidation, in Testis (PMID 36356678)
- [the compound Chloride results in increased abundance of the compound] which affects lipid oxidation, in Liver (PMID 36718047)
- [the compound Chloride results in increased abundance of the compound] which affects lipid oxidation, in Erythrocytes, Membranes (PMID 26089033)
- [the compound Chloride results in increased abundance of the compound] which affects lipid oxidation, in Plasma (PMID 26089033)
- [[the compound Chloride results in increased abundance of the compound] which affects lipid oxidation] which results in increased abundance of Lipid Peroxides, in Plasma (PMID 26089033)
- [[the compound Chloride results in increased abundance of the compound] which affects lipid oxidation] which results in increased abundance of Malondialdehyde, in Heart (PMID 36356678)
- [[the compound Chloride results in increased abundance of the compound] which affects lipid oxidation] which results in increased abundance of Malondialdehyde, in Testis (PMID 36356678)
- [[the compound Chloride results in increased abundance of the compound] which affects lipid oxidation] which results in increased abundance of Malondialdehyde, in Liver (PMID 36718047)
- [[the compound Chloride results in increased abundance of the compound] which affects lipid oxidation] which results in increased abundance of Thiobarbituric Acid Reactive Substances, in Plasma (PMID 26089033)
- [the compound Chloride results in increased abundance of the compound] which results in increased lipid oxidation, in Basal Nucleus of Meynert (PMID 36868496)
- [the compound Chloride results in increased abundance of the compound] which results in increased lipid oxidation, in Serum (PMID 26935153)
- [the compound Chloride results in increased abundance of the compound] which results in increased lipid oxidation, in Brain, Hippocampus (PMID 38595292)
- [the compound Chloride results in increased abundance of the compound] which results in increased lipid oxidation, in Kidney (PMID 30696534)
- [[the compound Chloride results in increased abundance of the compound] which results in increased lipid oxidation] which results in increased abundance of Malondialdehyde, in Basal Nucleus of Meynert (PMID 36868496)
- [[the compound Chloride results in increased abundance of the compound] which results in increased lipid oxidation] which results in increased abundance of Malondialdehyde, in Serum (PMID 26935153)
- [[the compound Chloride results in increased abundance of the compound] which results in increased lipid oxidation] which results in increased abundance of Malondialdehyde, in Kidney (PMID 30696534)
- the compound results in increased lipid oxidation, in Kidney (PMID 36052148, 37949422, 38255838)
- the compound results in increased lipid oxidation, in Erythrocytes (PMID 19778222)
- the compound results in increased lipid oxidation, in Kidney, Cell Line, Transformed (PMID 39025289)
- the compound results in increased lipid oxidation, in Kidney Tubules, Proximal, Cell Line, Transformed (PMID 38289529)
- the compound results in increased lipid oxidation, in Liver (PMID 29408764, 34711021, 35714484)
- the compound results in increased lipid oxidation, in Heart Ventricles (PMID 34237468)
- the compound results in increased lipid oxidation, in Testis (PMID 33372294)
- the compound results in increased lipid oxidation, in Brain (PMID 35316447)
- the compound results in increased lipid oxidation, in Parotid Gland (PMID 39522715)
- the compound results in increased lipid oxidation, in Kidney Tubules, Proximal, Cells, Cultured, Intracellular Space (PMID 38255838)
- [the compound results in increased lipid oxidation] which results in increased abundance of Malondialdehyde, in Kidney (PMID 36052148, 37949422, 38255838)
- [the compound results in increased lipid oxidation] which results in increased abundance of Malondialdehyde, in Erythrocytes (PMID 19778222)
- [the compound results in increased lipid oxidation] which results in increased abundance of Malondialdehyde, in Kidney, Cell Line, Transformed (PMID 39025289)
- [the compound results in increased lipid oxidation] which results in increased abundance of Malondialdehyde, in Liver (PMID 29408764, 34711021, 35714484)
- [the compound results in increased lipid oxidation] which results in increased abundance of Malondialdehyde, in Heart Ventricles (PMID 34237468)
- [the compound results in increased lipid oxidation] which results in increased abundance of Malondialdehyde, in Testis (PMID 33372294)
- [the compound results in increased lipid oxidation] which results in increased abundance of Malondialdehyde, in Brain (PMID 35316447)
- [the compound results in increased lipid oxidation] which results in increased abundance of Malondialdehyde, in Parotid Gland (PMID 39522715)
- [the compound results in increased lipid oxidation] which results in increased abundance of Malondialdehyde, in Kidney Tubules, Proximal, Cells, Cultured, Intracellular Space (PMID 38255838)
- [the compound results in increased lipid oxidation] which results in increased abundance of Thiobarbituric Acid Reactive Substances, in Kidney Tubules, Proximal, Cell Line, Transformed (PMID 38289529)
- Caffeine inhibits the reaction [[the compound results in increased lipid oxidation] which results in increased abundance of Malondialdehyde], in Testis (PMID 33372294)
- carvacrol inhibits the reaction [[the compound results in increased lipid oxidation] which results in increased abundance of Malondialdehyde], in Brain (PMID 35316447)
- Deferoxamine inhibits the reaction [[the compound results in increased lipid oxidation] which results in increased abundance of Malondialdehyde], in Kidney, Cell Line, Transformed (PMID 39025289)
- ferrostatin-1 inhibits the reaction [[the compound results in increased lipid oxidation] which results in increased abundance of Malondialdehyde], in Kidney, Cell Line, Transformed (PMID 39025289)
- Gallic Acid inhibits the reaction [[the compound results in increased lipid oxidation] which results in increased abundance of Malondialdehyde], in Heart Ventricles (PMID 34237468)
- Gallic Acid inhibits the reaction [[the compound results in increased lipid oxidation] which results in increased abundance of Malondialdehyde], in Liver (PMID 37886005)
- Grape Seed Extract inhibits the reaction [[[the compound Chloride results in increased abundance of the compound] which results in increased lipid oxidation] which results in increased abundance of Malondialdehyde], in Serum (PMID 26935153)
- Grape Seed Proanthocyanidins inhibits the reaction [[[the compound Chloride results in increased abundance of the compound] which affects lipid oxidation] which results in increased abundance of Lipid Peroxides], in Plasma (PMID 26089033)
- Grape Seed Proanthocyanidins inhibits the reaction [[[the compound Chloride results in increased abundance of the compound] which affects lipid oxidation] which results in increased abundance of Thiobarbituric Acid Reactive Substances], in Plasma (PMID 26089033)
- [Lead co-treated with the compound co-treated with Mercury co-treated with Arsenic] results in increased lipid oxidation, in Liver (PMID 37676925)
- [[Lead co-treated with the compound co-treated with Mercury co-treated with Arsenic] results in increased lipid oxidation] which results in increased abundance of Malondialdehyde, in Liver (PMID 37676925)
- MitoTEMPO inhibits the reaction [[the compound results in increased lipid oxidation] which results in increased abundance of Malondialdehyde], in Kidney, Cell Line, Transformed (PMID 39025289)
- Nebivolol inhibits the reaction [[the compound results in increased lipid oxidation] which results in increased abundance of Malondialdehyde], in Liver (PMID 29408764)
- pinostrobin inhibits the reaction [[the compound affects lipid oxidation] which results in increased abundance of Malondialdehyde], in Kidney (PMID 37342552)
- Quercetin inhibits the reaction [[the compound results in increased lipid oxidation] which results in increased abundance of Malondialdehyde], in Liver (PMID 35714484)
- Quercetin inhibits the reaction [[the compound results in increased lipid oxidation] which results in increased abundance of Malondialdehyde], in Kidney (PMID 36052148)
- [Selenium co-treated with retinol acetate co-treated with Ascorbic Acid co-treated with alpha-Tocopherol] inhibits the reaction [[the compound results in increased lipid oxidation] which results in increased abundance of Malondialdehyde], in Testis (PMID 33372294)
- [Selenium co-treated with Zinc] inhibits the reaction [[[Lead co-treated with the compound co-treated with Mercury co-treated with Arsenic] results in increased lipid oxidation] which results in increased abundance of Malondialdehyde], in Liver (PMID 37676925)
- Selenium inhibits the reaction [[[Lead co-treated with the compound co-treated with Mercury co-treated with Arsenic] results in increased lipid oxidation] which results in increased abundance of Malondialdehyde], in Liver (PMID 37676925)
- Silymarin inhibits the reaction [[[the compound Chloride results in increased abundance of the compound] which affects lipid oxidation] which results in increased abundance of Malondialdehyde], in Liver (PMID 36718047)
- TEMPOL-H inhibits the reaction [[the compound results in increased lipid oxidation] which results in increased abundance of Malondialdehyde], in Parotid Gland (PMID 39522715)
- Triiodothyronine inhibits the reaction [[[the compound Chloride results in increased abundance of the compound] which results in increased lipid oxidation] which results in increased abundance of Malondialdehyde], in Basal Nucleus of Meynert (PMID 36868496)
- Zinc inhibits the reaction [[[Lead co-treated with the compound co-treated with Mercury co-treated with Arsenic] results in increased lipid oxidation] which results in increased abundance of Malondialdehyde], in Liver (PMID 37676925)
- zinc protoporphyrin inhibits the reaction [[the compound results in increased lipid oxidation] which results in increased abundance of Malondialdehyde], in Kidney, Cell Line, Transformed (PMID 39025289)
- zingerone inhibits the reaction [[the compound Chloride results in increased abundance of the compound] which results in increased lipid oxidation], in Brain, Hippocampus (PMID 38595292)
- myricetin inhibits the reaction [[Streptozocin co-treated with the compound] affects lipoprotein biosynthetic process], in Plasma (PMID 25240712)
- [Streptozocin co-treated with the compound] affects lipoprotein biosynthetic process, in Plasma (PMID 25240712)
- [the compound Chloride results in increased abundance of the compound] which affects locomotion involved in locomotory behavior (PMID 35489423)
- [the compound Chloride results in increased abundance of the compound] which affects lysosomal membrane organization, in Kidney, Epithelial Cells, Cell Line, Lysosomes (PMID 34695510)
- [the compound Chloride results in increased abundance of the compound] which results in decreased lysosomal protein catabolic process, in Kidney, Epithelial Cells, Cell Line, Lysosomes (PMID 34695510)
- NFE2L2 protein affects the reaction [[the compound Chloride results in increased abundance of the compound] which results in decreased lysosomal protein catabolic process], in Kidney, Epithelial Cells, Cell Line, Lysosomes (PMID 34695510)
- [the compound affects tricarboxylic acid cycle] which results in decreased malate dehydrogenase activity, in Kidney (PMID 37342552)
- the compound results in decreased malate dehydrogenase activity, in Kidney (PMID 37342552)
- pinostrobin inhibits the reaction [[the compound affects tricarboxylic acid cycle] which results in decreased malate dehydrogenase activity], in Kidney (PMID 37342552)
- pinostrobin inhibits the reaction [the compound results in decreased malate dehydrogenase activity], in Kidney (PMID 37342552)
- [the compound Chloride results in increased abundance of the compound] which affects mast cell homeostasis, in Pancreas (PMID 38712533)
- [the compound Chloride results in increased abundance of the compound] which affects mast cell homeostasis, in Muscle, Skeletal (PMID 38712533)
- the compound affects maternal process involved in female pregnancy (PMID 38759447)
- [Magnesium co-treated with the compound] affects maternal process involved in female pregnancy (PMID 38759447)
- [the compound affects regulation of mitochondrial membrane potential] which results in increased membrane depolarization, in Kidney, Mitochondria (PMID 37342552)
- [[the compound Chloride results in increased abundance of the compound] which affects regulation of mitochondrial membrane potential] which results in increased membrane depolarization, in PC12 Cells, Mitochondria (PMID 36527706)
- the compound results in increased membrane depolarization, in Kidney, Mitochondria (PMID 37342552)
- pinostrobin inhibits the reaction [[the compound affects regulation of mitochondrial membrane potential] which results in increased membrane depolarization], in Kidney, Mitochondria (PMID 37342552)
- pinostrobin inhibits the reaction [the compound results in increased membrane depolarization], in Kidney, Mitochondria (PMID 37342552)
- puerarin inhibits the reaction [[[the compound Chloride results in increased abundance of the compound] which affects regulation of mitochondrial membrane potential] which results in increased membrane depolarization], in PC12 Cells, Mitochondria (PMID 36527706)
- SRT1720 inhibits the reaction [[[the compound Chloride results in increased abundance of the compound] which affects regulation of mitochondrial membrane potential] which results in increased membrane depolarization], in PC12 Cells, Mitochondria (PMID 36527706)
- [the compound Chloride results in increased abundance of the compound] which results in increased membrane lipid catabolic process, in Kidney (PMID 37244046)
- [the compound Chloride results in increased abundance of the compound] which results in increased membrane lipid catabolic process, in Testis (PMID 33604374)
- the compound results in increased membrane lipid catabolic process, in Saliva (PMID 12927907)
- Calcium Carbonate inhibits the reaction [[the compound Chloride results in increased abundance of the compound] which results in increased membrane lipid catabolic process], in Kidney (PMID 37244046)

Compound: Cadmium (MeSH D002104)
